Reaction: CMP-N-acetylneuraminate <-> CMP-N-acetylneuraminate (SABIO-RK)

Rattus norvegicus:
  CMP-N-acetylneuraminate => CMP-N-acetylneuraminate; rate law Michaelis-Menten; pH 7.4, 37 °C; Vmax 2.483e-09 ± 9.833e-11 mol s^-1 g^-1, Km(CMP-N-acetylneuraminate) 8.1e-07 ± 1.5e-07 M, concentration(CMP-N-acetylneuraminate) 0 to 2e-05 M, concentration(unknown compound) 0.2336 mg/ml